MNXR158225: Histamine Secretion via Secretory Vesicle (ATP Driven)

Reaction: H(+) [side 1] + ADP [side 1] + histamine [side 2] + phosphate [side 1] = ATP [side 1] + histamine [side 1] + H2O [side 1]
Mass and charge balanced. Transport between compartments.

The same reaction in each source database:
- BiGG HISTAVESSEC_1 (Histamine Secretion via Secretory Vesicle (ATP Driven)): ADP C10H12N5O10P2 [cytosol] + H+ [cytosol] + Phosphate [cytosol] + Histamine extracellular [extracellular] = ATP C10H12N5O13P3 [cytosol] + H2O H2O [cytosol] + Histamine extracellular [cytosol]
- VMH HISTAVESSEC: Water [cytosol] + ATP [cytosol] + Histamine [cytosol] => h [cytosol] + ADP [cytosol] + hydrogenphosphate [cytosol] + Histamine [extracellular]
